Fertilin complex (Adam1b, Adam2)
Mus musculus, CORUM

The formation of the heterodimeric protein complex between the ADAM1b and ADAM2 precursors in TGC may be essential for the localization of the mature forms of these two ADAMs on the sperm surface.

Functions: protein transport; protein transporter activity
Purification: coimmunoprecipitation
Reference: PMID 15194697

Subunits (2):
- Adam1b (a disintegrin and metallopeptidase domain 1b): Disintegrin and metalloproteinase domain-containing protein 1b
- Adam2 (a disintegrin and metallopeptidase domain 2): Disintegrin and metalloproteinase domain-containing protein 2
